RHEA:25715: N-hydroxy-L-trihomomethionine + reduced [NADPH--hemoprotein reductase] + O2 = N,N-dihydroxy-L-trihomomethionine + oxidized [NADPH--hemoprotein reductase] + H2O + H(+)

Left side:
- N-hydroxy-L-trihomomethionine [N-hydroxy-L-trihomomethioninate]: CHEBI:134666; formula C8H16NO3S, charge -1; SMILES CSCCCCC[C@H](NO)C(=O)[O-]
- reduced [NADPH--hemoprotein reductase]: GENERIC:11964; reactive part FMNH2 (CHEBI:57618)
- O2 [dioxygen]: CHEBI:15379; formula O2, charge 0; SMILES O=O
Right side:
- N,N-dihydroxy-L-trihomomethionine [N,N-dihydroxy-L-trihomomethioninate]: CHEBI:134667; formula C8H16NO4S, charge -1; SMILES CSCCCCC[C@@H](C(=O)[O-])N(O)O
- oxidized [NADPH--hemoprotein reductase]: GENERIC:11965; reactive part FMN (CHEBI:58210)
- H2O [water]: CHEBI:15377; formula H2O, charge 0; SMILES O
- H(+) [hydron]: CHEBI:15378; formula H, charge 1; SMILES [H+]
Reaction SMILES (left to right): CSCCCCC[C@H](NO)C(=O)[O-].CC1=C(C)C=C2C(=C1)NC1=C(NC(=O)NC1=O)N2C[C@H](O)[C@H](O)[C@H](O)COP(=O)([O-])[O-].O=O>>CSCCCCC[C@@H](C(=O)[O-])N(O)O.CC1=C(C)C=C2C(=C1)/N=C1/C(=O)[N-]C(=O)N=C1N2C[C@H](O)[C@H](O)[C@H](O)COP(=O)([O-])[O-].[H]O[H].[H+]
Status: approved, chemically balanced.
Cross-references: MetaCyc RXN-13022
Comment: RHEA:25715 part of RHEA:32723
Specific form of: an L-N-hydroxypolyhomomethionine + reduced [NADPH--hemoprotein reductase] + O2 = an L-N,N-dihydroxypolyhomomethionine + oxidized [NADPH--hemoprotein reductase] + H2O + H(+) (RHEA:51976)

Literature: PMID:12609033, PMID:11133994
